EC 2.3.1.19: phosphate butyryltransferase

Reaction catalysed:
- butanoyl-CoA + phosphate = butanoyl phosphate + CoA
Other names: phosphotransbutyrylase
Class: Transferases (EC 2.-.-.-) > Acyltransferases (EC 2.3.-.-) > Transferring groups other than amino-acyl groups (EC 2.3.1.-)
Rhea reactions: butanoyl-CoA + phosphate = butanoyl phosphate + CoA (RHEA:20892)
Pathways recorded on its proteins:
- Lipid metabolism; butanoate metabolism (2)

Swiss-Prot proteins (3 in 3 organisms):
- Bacillus subtilis (strain 168): yqiS (P54530)
- Clostridium acetobutylicum (strain ATCC 824 / DSM 792 / JCM 1419 / IAM 19013 / LMG 5710 / NBRC 13948 / NRRL B-527 / VKM B-1787 / 2291 / W): ptb (P58255)
- Clostridium beijerinckii (strain ATCC 51743 / NCIMB 8052) (Clostridium acetobutylicum): ptb (Q05624)
